R GROUP SYNTHESIS in Cricetulus griseus
Subsystem of iCHOv1, a genome-scale metabolic model of Cricetulus griseus. It holds 50 reactions.

reaction | equation | compartment | EC | gene rule | PMID
ARTFR12_cho: R group artificial flux (C16:1) | FADH2 [mitochondria] + Hexadecenoyl-CoA (n-C16:1CoA) [cytosol] -> R group 1 Coenzyme A [cytosol] + FAD [mitochondria] | several | - | - | -
RTOT1_cho: R total flux | R group 1 Coenzyme A -> Rtotalcoa c | cytosol | - | - | -
ARTCOAL1_cho: R group coenzyme a ligase | Rtotalcoa c + H2O -> Rtotal c + CoA + H+ | cytosol | - | - | -
ARTPLM1: R group to palmitate conversion | Rtotalcoa c <-> Palmitoyl-CoA (n-C16:0CoA) | cytosol | - | - | -
ARTFR11_cho: R group artificial flux | Palmitoyl-CoA (n-C16:0CoA) -> R group 1 Coenzyme A | cytosol | - | - | -
RTOT_3_cho: R total flux 3 position | R group 1 Coenzyme A + R group 2 Coenzyme A -> 2 Rtotal3coa c | cytosol | - | - | -
ARTCOAL3_cho: R group coenzyme a ligase | Rtotal3coa c + H2O -> R total 3 position + CoA + H+ | cytosol | - | - | -
ARTPLM3: R group to palmitate conversion | Rtotal3coa c <-> Palmitoyl-CoA (n-C16:0CoA) | cytosol | - | - | -
ARTPLM2: R group to palmitate conversion | Rtotal2coa c <-> Palmitoyl-CoA (n-C16:0CoA) | cytosol | - | - | -
ARTFR13_cho: R group artificial flux | Tetradecanoyl-CoA (n-C14:0CoA) [cytosol] -> 0.875 R group 1 Coenzyme A [cytosol] + 0.125 CoA [mitochondria] | several | - | - | -
ARTFR202_cho: R group artificial flux (C18:3, n-3) | 0.125 CoA [mitochondria] + 2 FADH2 [mitochondria] + H+ [mitochondria] + Alpha-Linolenoyl-CoA [cytosol] + NADPH [mitochondria] -> 1.125 R group 2 Coenzyme A [cytosol] + 2 FAD [mitochondria] + NADP+ [mitochondria] | several | - | - | -
RTOT2_cho: R total flux | R group 2 Coenzyme A -> Rtotalcoa c | cytosol | - | - | -
RTOT_2_cho: R total flux 2 position | R group 2 Coenzyme A + R group 4 Coenzyme A -> 2 Rtotal2coa c | cytosol | - | - | -
ARTCOAL2_cho: R group coenzyme a ligase | Rtotal2coa c + H2O -> R total 2 position + CoA + H+ | cytosol | - | - | -
ARTFR203_cho: R group artificial flux | 0.125 CoA [mitochondria] + 2 FADH2 [mitochondria] + H+ [mitochondria] + Gamma-linolenoyl-CoA [cytosol] + NADPH [mitochondria] -> 1.125 R group 2 Coenzyme A [cytosol] + 2 FAD [mitochondria] + NADP+ [mitochondria] | several | - | - | -
ARTFR204_cho: R group artificial flux | 0.125 CoA [mitochondria] + 2 FADH2 [mitochondria] + 2 H+ [mitochondria] + 2 NADPH [mitochondria] + Stearidonyl coenzyme A [cytosol] -> 1.125 R group 2 Coenzyme A [cytosol] + 2 FAD [mitochondria] + 2 NADP+ [mitochondria] | several | - | - | -
ARTFR205_cho: R group artificial flux | 0.25 CoA [mitochondria] + Dihomo-gamma-linolenyl coenzyme A [cytosol] + 2 FADH2 [mitochondria] + H+ [mitochondria] + NADPH [mitochondria] -> 1.25 R group 2 Coenzyme A [cytosol] + 2 FAD [mitochondria] + NADP+ [mitochondria] | several | - | - | -
ARTFR206_cho: R group artificial flux | C20:4-CoA [cytosol] + 0.25 CoA [mitochondria] + 2 FADH2 [mitochondria] + 2 H+ [mitochondria] + 2 NADPH [mitochondria] -> 1.25 R group 2 Coenzyme A [cytosol] + 2 FAD [mitochondria] + 2 NADP+ [mitochondria] | several | - | - | -
ARTFR207_cho: R group artificial flux | Arachidyl coenzyme A [cytosol] + 0.25 CoA [mitochondria] -> 1.25 R group 2 Coenzyme A [cytosol] | several | - | - | -
ARTFR208_cho: R group artificial flux | 0.25 CoA [mitochondria] + 3 FADH2 [mitochondria] + 2 H+ [mitochondria] + 2 NADPH [mitochondria] + Timnodonyl coenzyme A [cytosol] -> 1.25 R group 2 Coenzyme A [cytosol] + 3 FAD [mitochondria] + 2 NADP+ [mitochondria] | several | - | - | -
ARTFR209_cho: R group artificial flux | Adrenyl coenzyme A [cytosol] + 0.375 CoA [mitochondria] + 2 FADH2 [mitochondria] + 2 H+ [mitochondria] + 2 NADPH [mitochondria] -> 1.375 R group 2 Coenzyme A [cytosol] + 2 FAD [mitochondria] + 2 NADP+ [mitochondria] | several | - | - | -
ARTFR210_cho: R group artificial flux | 0.125 CoA [mitochondria] + FADH2 [mitochondria] + H+ [mitochondria] + Linoleic coenzyme A [cytosol] + NADPH [mitochondria] -> 1.125 R group 2 Coenzyme A [cytosol] + FAD [mitochondria] + NADP+ [mitochondria] | several | - | - | -
ARTFR211_cho: R group artificial flux | Clupanodonyl CoA [cytosol] + 0.375 CoA [mitochondria] + 3 FADH2 [mitochondria] + 2 H+ [mitochondria] + 2 NADPH [mitochondria] -> 1.375 R group 2 Coenzyme A [cytosol] + 3 FAD [mitochondria] + 2 NADP+ [mitochondria] | several | - | - | -
ARTFR212_cho: R group artificial flux | 0.375 CoA [mitochondria] + Docosa-4,7,10,13,16-pentaenoyl coenzyme A [cytosol] + 3 FADH2 [mitochondria] + 2 H+ [mitochondria] + 2 NADPH [mitochondria] -> 1.375 R group 2 Coenzyme A [cytosol] + 3 FAD [mitochondria] + 2 NADP+ [mitochondria] | several | - | - | -
ARTFR213_cho: R group artificial flux | Cervonyl coenzyme A [cytosol] + 0.375 CoA [mitochondria] + 3 FADH2 [mitochondria] + 3 H+ [mitochondria] + 3 NADPH [mitochondria] -> 1.375 R group 2 Coenzyme A [cytosol] + 3 FAD [mitochondria] + 3 NADP+ [mitochondria] | several | - | - | -
ARTFR31_cho: R group artificial flux | 0.125 CoA [mitochondria] + Stearoyl-CoA (n-C18:0CoA) [cytosol] -> 1.125 R group 3 Coenzyme A [cytosol] | several | - | - | -
RTOT3_cho: R total flux | R group 3 Coenzyme A -> Rtotalcoa c | cytosol | - | - | -
ARTFR32_cho: R group artificial flux | 0.125 CoA [mitochondria] + FADH2 [mitochondria] + Octadecenoyl-CoA (n-C18:1CoA) [cytosol] -> 1.125 R group 3 Coenzyme A [cytosol] + FAD [mitochondria] | several | - | - | -
ARTFR33_cho: R group artificial flux | 0.125 CoA [mitochondria] + FADH2 [mitochondria] + Vaccenyl coenzyme A [cytosol] -> 1.125 R group 3 Coenzyme A [cytosol] + FAD [mitochondria] | several | - | - | -
ARTFR34_cho: R group artificial flux | 0.125 CoA [mitochondria] + 2 FADH2 [mitochondria] + Linoelaidyl coenzyme A [cytosol] -> 1.125 R group 3 Coenzyme A [cytosol] + 2 FAD [mitochondria] | several | - | - | -
ARTFR41_cho: R group artificial flux | FADH2 [mitochondria] + Hexadecenoyl-CoA (n-C16:1CoA) [cytosol] -> R group 4 Coenzyme A [cytosol] + FAD [mitochondria] | several | - | - | -
RTOT4_cho: R total flux | R group 4 Coenzyme A -> Rtotalcoa c | cytosol | - | - | -
ARTFR42_cho: R group artificial flux | 0.125 CoA [mitochondria] + FADH2 [mitochondria] + Octadecenoyl-CoA (n-C18:1CoA) [cytosol] -> 1.125 R group 4 Coenzyme A [cytosol] + FAD [mitochondria] | several | - | - | -
ARTFR43_cho: R group artificial flux | 0.125 CoA [mitochondria] + FADH2 [mitochondria] + Vaccenyl coenzyme A [cytosol] -> 1.125 R group 4 Coenzyme A [cytosol] + FAD [mitochondria] | several | - | - | -
ARTFR44_cho: R group artificial flux | 0.125 CoA [mitochondria] + 2 FADH2 [mitochondria] + Linoelaidyl coenzyme A [cytosol] -> 1.125 R group 4 Coenzyme A [cytosol] + 2 FAD [mitochondria] | several | - | - | -
ARTFR45_cho: R group artificial flux | 0.5 CoA [mitochondria] + FADH2 [mitochondria] + Nervonyl coenzyme A [cytosol] -> 1.5 R group 4 Coenzyme A [cytosol] + FAD [mitochondria] | several | - | - | -
ARTFR46_cho: R group artificial flux | 0.125 CoA [mitochondria] + FADH2 [mitochondria] + Trans-Octadec-2-enoyl-CoA [cytosol] -> 1.125 R group 4 Coenzyme A [cytosol] + FAD [mitochondria] | several | - | - | -
ARTFR51_cho: R group artificial flux | 0.5 CoA [mitochondria] + Lignocericyl coenzyme A [cytosol] -> 1.5 R group 5 Coenzyme A [cytosol] | several | - | - | -
RTOT5_cho: R total flux | R group 5 Coenzyme A -> Rtotalcoa c | cytosol | - | - | -
ARTFR52_cho: R group artificial flux | 0.625 CoA [mitochondria] + Hexacosanoyl CoA n C260CoA [cytosol] -> 1.625 R group 5 Coenzyme A [cytosol] | several | - | - | -
ARTFR53_cho: R group artificial flux | 0.25 CoA [mitochondria] + Eicosatetranoyl coenzyme A [cytosol] + 2 FADH2 [mitochondria] + 2 H+ [mitochondria] + 2 NADPH [mitochondria] -> 1.25 R group 5 Coenzyme A [cytosol] + 2 FAD [mitochondria] + 2 NADP+ [mitochondria] | several | - | - | -
ARTFR54_cho: R group artificial flux | 0.5 CoA [mitochondria] + 3 FADH2 [mitochondria] + 2 H+ [mitochondria] + 2 NADPH [mitochondria] + Tetracosapentaenoyl coenzyme A, n-6 [cytosol] -> 1.5 R group 5 Coenzyme A [cytosol] + 3 FAD [mitochondria] + 2 NADP+ [mitochondria] | several | - | - | -
ARTFR55_cho: R group artificial flux | 0.5 CoA [mitochondria] + 3 FADH2 [mitochondria] + 2 H+ [mitochondria] + 2 NADPH [mitochondria] + Tetracosapentaenoyl coenzyme A, n-3 [cytosol] -> 1.5 R group 5 Coenzyme A [cytosol] + 3 FAD [mitochondria] + 2 NADP+ [mitochondria] | several | - | - | -
ARTFR56_cho: R group artificial flux | 0.5 CoA [mitochondria] + 2 FADH2 [mitochondria] + 2 H+ [mitochondria] + 2 NADPH [mitochondria] + Tetracosatetraenoyl coenzyme A [cytosol] -> 1.5 R group 5 Coenzyme A [cytosol] + 2 FAD [mitochondria] + 2 NADP+ [mitochondria] | several | - | - | -
ARTFR57_cho: R group artificial flux | 0.5 CoA [mitochondria] + 3 FADH2 [mitochondria] + 3 H+ [mitochondria] + 3 NADPH [mitochondria] + Tetracosahexaenoyl coenzyme A [cytosol] -> 1.5 R group 5 Coenzyme A [cytosol] + 3 FAD [mitochondria] + 3 NADP+ [mitochondria] | several | - | - | -
ARTFR61_cho: R group artificial flux | FADH2 [mitochondria] + Trans-Hexadec-2-enoyl-CoA [cytosol] -> R group 6 Coenzyme A [cytosol] + FAD [mitochondria] | several | - | - | -
RTOT6_cho: R total flux | R group 6 Coenzyme A -> Rtotalcoa c | cytosol | - | - | -
ARTPLM1m: R group to palmitate conversion | Rtotalcoa c <-> Palmitoyl-CoA (n-C16:0CoA) | mitochondria | - | - | -
ARTPLM2m: R group to palmitate conversion | Rtotal2coa c <-> Palmitoyl-CoA (n-C16:0CoA) | mitochondria | - | - | -
ARTPLM3m: R group to palmitate conversion | Rtotal3coa c <-> Palmitoyl-CoA (n-C16:0CoA) | mitochondria | - | - | -